Reaction: diphosphate (MNXM11) + AMP (MNXM728294) + L-Aspartyl-tRNA(Asp) (MNXM730163) = L-aspartate (MNXM1364497) + ATP (MNXM3) + tRNAasp (MNXM90752)
Not balanced or not checked.
Compounds:
- diphosphate (MNXM11; chebi:33019), HO7P2, charge -3, SMILES [H]OP(=O)([O-])OP(=O)([O-])[O-]
- AMP (MNXM728294; chebi:456215), C10H12N5O7P, charge -2, SMILES NC1=NC=NC2=C1N=CN2[C@@H]1O[C@H](COP(=O)([O-])[O-])[C@@H](O)[C@H]1O
- L-Aspartyl-tRNA(Asp) (MNXM730163; biggM:asptrna), C14H17N6O6*, charge 0, SMILES [*]CC1OC(N2C=NC3=C2N=CN=C3N)C(OC(=O)C([NH3+])CC(=O)[O-])C1O
- L-aspartate (MNXM1364497; chebi:29991), C4H6NO4, charge -1, SMILES [NH3+][C@@H](CC(=O)[O-])C(=O)[O-]
- ATP (MNXM3; chebi:30616), C10H12N5O13P3, charge -4, SMILES NC1=NC=NC2=C1N=CN2[C@@H]1O[C@H](COP(=O)([O-])OP(=O)([O-])OP(=O)([O-])[O-])[C@@H](O)[C@H]1O
- tRNAasp (MNXM90752; metacycM:ASP-tRNAs), C28H34N11O21P3*, charge -3, SMILES [*]OP(=O)([O-])OC[C@H]1O[C@@H](N2C=CC(N)=NC2=O)[C@H](O)[C@@H]1OP(=O)([O-])OC[C@H]1O[C@@H](N2C=CC(N)=NC2=O)[C@H](O)[C@@H]1OP(=O)([O-])OC[C@H]1O[C@@H](N2C=NC3=C(N)N=CN=C32)[C@H](O)[C@@H]1O

The same reaction in each source database:
- BiGG: AMP C10H12N5O7P + L-Aspartyl-tRNA(Asp) + Diphosphate = L-Aspartate + ATP C10H12N5O13P3 + TRNA(Asp)
- BiGG: AMP C10H12N5O7P + L-Aspartyl-tRNA(Asp) + H+ + Diphosphate = L-Aspartate + ATP C10H12N5O13P3 + TRNA(Asp)

Names: Aspartyl-tRNA synthetase; Aspartyl tRNA synthetase; Aspartyl tRNA synthetase mitochondrial; aspartate--tRNA ligase; aspartate--tRNA(Asn) ligase
EC numbers: 6.1.1.12 (aspartate--tRNA ligase); 6.1.1.23 (aspartate--tRNA(Asn) ligase)
Source identifiers: BiGG ASPTRS, BiGG ASPTRS_1, BiGG ASPTRSm
MetaNetX MNXR153039
